CA1 (Homo sapiens): relations recorded in KEGG
Pathway Commons derived these pairs by rule from the database's reactions. Any PMIDs belong to those reactions, and may not test the pair.

CA1 catalyses a step that follows the step catalysed by CD38.
CA1 catalyses a step that precedes the step catalysed by CD38 [PMID 8253715]; ENPP1; ENTPD2; ENTPD3; ENTPD5; GCH1 [PMID 120192, 234739, 1554744, 2169869, 2500984, 3080418 and 16 more]; ITPA [PMID 7574487, 10727395, 11101628, 11172051, 11676494, 14600151]; MOCS1; NTPCR [PMID 17291528]; NUDT12.